Pathway figure: Illustration of L
Paper: Leishmania infantum lipophosphoglycan induced-Prostaglandin E2 production in association with PPAR-γ expression via activation of Toll like receptors-1 and 2. Jonilson Berlink Lima, et al. Sci Rep. 2017;7:14321. PMC5662570, F7

Caption: Illustration of L. infantum LPG-induced PGE2-associated inflammatory response. Intact LPG is recognized by TLR-1/2 (i) on the membranes of IFN-γ−primed macrophages (ii), triggering the MAPs kinase signaling pathway, leading to the phosphorylation of PKC, ERK and JNK (iii). This process induce thes PGE2 production and lipid droplet formation, as well as NO and MCP-1 production in addition to a proinflammatory cytokine storm (iv). PPARγ regulates the LPG-induced PGE2-associated inflammatory response in a feedback mechanism (v). Illustration by Théo Araújo-Santos.
